6alpha-germacrene A acid (cpd35596) in ModelSEED biochemistry

formula C15H21O3, charge -1, mass 249.329; SMILES C=C(C(=O)[O-])[C@@H]1CC/C(C)=C/CC/C(C)=C/[C@H]1O; InChIKey DCBBYKNERJKYSH-AHNJNIBGSA-M

Synonyms: 6alpha-hydroxy-germacra-1(10),4,11(13)-trien-12-oate; 6alpha-hydroxy-germacra-1(10),4,11(13)-trien-12-oic acid; 6alpha-hydroxygermacra-1(10),4,11(13)-trien-12-oate

MetaCyc CPD-16700; ChEBI 141318

Formed in:
- O2 + Germacrene A acid + Reduced flavin <=> H2O + H+ + Flavin + 6alpha-germacrene A acid (rxn41657)
- O2 + Germacrene A acid + reduced [NADPH--hemoprotein reductase] <=> H2O + H+ + 6alpha-germacrene A acid + oxidized [NADPH--hemoprotein reductase] (rxn54195)
Consumed in:
- H+ + 6alpha-germacrene A acid => H2O + Costunolide (rxn45592)